SAF1 (SGD:S000000484)
GO-CAM causal activity model. Organism: Saccharomyces cerevisiae S288C.

Annotated activities:
- SAF1 acts in SCF-dependent proteasomal ubiquitin-dependent protein catabolic process [mutant phenotype: PMID 17517885]
Other statements:
- SAF1 (contributes to ubiquitin-protein transferase activity) [mutant phenotype: PMID 17517885]
- SAF1 (part of SCF ubiquitin ligase complex) [direct assay: PMID 19882662]